Reaction: diphosphate + CO2 + 2 Demethylmenaquinone 7 = 1,4-dihydroxy-2-naphthoate + all-trans-heptaprenyl diphosphate
Not balanced or not checked.

The same reaction in each source database:
- BiGG: CO2 CO2 + H+ + Diphosphate + 2 Demethylmenaquinone 7 C45H62O2 = 1,4-Dihydroxy-2-naphthoate + All-trans-Heptaprenyl diphosphate

Names: 1 4-dihydroxy-2-naphthoate octaprenyltransferase

Source identifiers: BiGG DHNAOT_2
MetaNetX MNXR155803
